Regulon: TPP regulon
Species: Thermotoga naphthophila RKU-10
Database: RegPrecise 3
Biological process: Thiamine biosynthesis
Effector: Thiamine pyrophosphate
Regulator family: RF00059
Regulog: TPP - Thermotogales
Regulator type: RNA regulatory element
Size: 4 genes in 1 operons
Method: comparative genomics reconstruction; positions are relative to the first gene's start codon

Regulated operons:
Operon thi4-thiC-TM0789-thiDN
  Element: AACCTTCCCCAGGGG... at -162 (score 69.8)
  thi4 (Tnap_0143): Thiazole synthase Thi4
  thiC (Tnap_0142): Thiamin biosynthesis protein ThiC
  TM0789 (Tnap_0141): Xylose isomerase domain-containing protein
  thiDN (Tnap_0140): Phosphomethylpyrimidine kinase (EC 2.7.4.7) / Thiamin-phosphate synthase ThiN (EC 2.5.1.3)
